Tricarboxylic acid cycle in Azorhizobium caulinodans (strain ATCC 43989 / DSM 5975 / JCM 20966 / LMG 6465 / NBRC 14845 / NCIMB 13405 / ORS 571)

Class: Carbohydrate metabolism

Sub-pathway: oxaloacetate from (S)-malate (quinone route)
Step 1 of 1: Probable malate:quinone oxidoreductase, gene mqo (AZC_1899), UniProt A8I2M2, EC 1.1.5.4
  (S)-malate + a quinone = a quinol + oxaloacetate [RHEA:46012]
  Cofactors: FAD
  Evidence for the pathway: by sequence model
